Palmitoyl Coenzyme A
Rattus norvegicus, Comparative Toxicogenomics Database, MeSH D010171

Interactions in context:
- CES1 protein results in increased hydrolysis of Palmitoyl Coenzyme A (PMID 8611161)
- valproyl-coenzyme A inhibits the reaction [CPT1A protein results in increased metabolism of Palmitoyl Coenzyme A] (PMID 19854160)

Effects on cell and tissue processes:
- Palmitoyl Coenzyme A results in decreased regulation of mitochondrial membrane potential, in Mitochondria, Heart (PMID 2104195)
- Spermine inhibits the reaction [Palmitoyl Coenzyme A results in decreased regulation of mitochondrial membrane potential], in Mitochondria, Heart (PMID 2104195)
